Text mining of the figure suggests these Homo sapiens genes: XPC, RBX1, CETN2, CDK7, XPA, CCNH

Caption: Pathways of global genome nuclear excision repair (GG-NER) and transcription-coupled nuclear excision repair (TC-NER). Cancer genes involved in the two subpathways as documented in 'cancer gene census' are marked by red stars. In GG-NER, damage, such as ultraviolet-induced cyclobutane pyrimidine dimers (CPD) or 6-4 photoproducts (6-4 PP), is recognized by proteins, including the XPE (DDB2) and XPC gene products. In TC-NER, the lesion appears to block the progress of RNA polymerase II in a process involving the CSA and CSB gene products. Following initial damage recognition, the two subpathways converge. The XPB (ERCC3) and XPD (ERCC2) helicases unwind the region surrounding the lesion, along with the XPA and XPG (ERCC5) gene products and replication protein A (RPA). (The graph was obtained from the KEGG Pathway database [], and only part of it is shown here.)
Paper: Prioritizing functional modules mediating genetic perturbations and their phenotypic effects: a global strategy. Li Wang, et al. Genome Biol. 2008;9(12):R174-R174. PMC2646278, F5
Pathway figure: Pathways of global genome nuclear excision repair (GG-NER) and transcription-coupled nuclear excision repair (TC-NER)
